Cartoon diagram of the transcriptional regulation of iNOS by IFNG and ManLAM
Role of the NF-κB Signaling Pathway and κB cis-Regulatory Elements on the IRF-1 and iNOS Promoter Regions in Mycobacterial Lipoarabinomannan Induction of Nitric Oxide . Kristin R. Morris, et al. Infect Immun. 2003 Mar;71(3):1442-1452. PMC148845, F9

Cartoon diagram of the transcriptional regulation of iNOS by IFN-γ and ManLAM. The relative positions of the κBI, κBII, GAS, and ISRE sites in the drawing, as portrayed for simplicity's sake, do not accurately reflect their actual locations.
